Regulon: T-box(Gly) regulon
Species: Clostridium kluyveri DSM 555
Database: RegPrecise 3
Biological process: Amino acid metabolism
Effector: Gly-tRNA
Regulator family: RF00230
Regulog: T-box(Gly) - Clostridiaceae
Regulator type: RNA regulatory element
Size: 1 genes in 1 operons
Method: comparative genomics reconstruction; positions are relative to the first gene's start codon

Regulated operons:
- glyS. Element: AGGTTGCTTTGATAA... at -239 (score 73.5). Genes: glyS (CKL_0180): Glycyl-tRNA synthetase (EC 6.1.1.14).
